cobaltous chloride (part 5 of 6)
Homo sapiens, Comparative Toxicogenomics Database, MeSH C018021

- zinc chloride inhibits the reaction [cobaltous chloride results in increased expression of TMEM45A mRNA] (PMID 22202117)
- [cadmium sulfate co-treated with cobaltous chloride co-treated with lead chloride] results in increased expression of TMEM97 mRNA (PMID 18654764)
- Acetylcysteine inhibits the reaction [cobaltous chloride results in increased expression of and results in increased activity of TP53 protein] (PMID 10951577)
- [cobaltous chloride co-treated with TP53 gene mutant form] results in decreased expression of and results in decreased phosphorylation of TP53 protein (PMID 21687937, 21687937)
- [cobaltous chloride co-treated with TP53 gene mutant form] results in decreased expression of TP53 protein (PMID 23380477, 23380477)
- [cobaltous chloride co-treated with TP53 gene mutant form] results in decreased expression of TP53 protein modified form (PMID 23380477, 23380477)
- cobaltous chloride inhibits the reaction [Doxorubicin results in increased phosphorylation of and results in increased activity of TP53 protein] (PMID 19714248)
- [cobaltous chloride results in decreased activity of TP53 protein] inhibits the reaction [TP53 protein binds to TP53 gene] (PMID 25446071, 25446071)
- [cobaltous chloride results in decreased activity of TP63 protein] inhibits the reaction [TP63 protein binds to TP53 gene] (PMID 25446071)
- [cobaltous chloride results in decreased activity of TP73 protein] inhibits the reaction [TP73 protein binds to TP53 gene] (PMID 25446071)
- cobaltous chloride results in increased expression of and results in increased activity of TP53 protein (PMID 10951577)
- cobaltous chloride results in increased expression of and results in increased phosphorylation of TP53 protein (PMID 21687937)
- Ditiocarb inhibits the reaction [cobaltous chloride results in increased expression of and results in increased activity of TP53 protein] (PMID 10951577)
- peoniflorin inhibits the reaction [cobaltous chloride results in increased expression of TP53 mRNA] (PMID 22269387)
- [pifithrin co-treated with cobaltous chloride] results in increased expression of and affects the localization of TP53 protein (PMID 23380477)
- zinc chloride inhibits the reaction [cobaltous chloride inhibits the reaction [Doxorubicin results in increased phosphorylation of and results in increased activity of TP53 protein]] (PMID 19714248)
- [cadmium sulfate co-treated with cobaltous chloride co-treated with lead chloride] results in increased expression of TSPAN7 mRNA (PMID 18654764)
- cobaltous chloride results in increased expression of and affects the localization of TWIST1 protein (PMID 26174737)
- tetraethylenepentamine inhibits the reaction [cobaltous chloride results in increased expression of and affects the localization of TWIST1 protein] (PMID 26174737)
- [cobaltous chloride results in decreased abundance of Oxygen] which results in increased expression of TXNDC5 mRNA (PMID 23326410)
- [cobaltous chloride results in decreased abundance of Oxygen] which results in increased expression of TXNDC5 protein (PMID 23326410)
- [cadmium sulfate co-treated with cobaltous chloride co-treated with lead chloride] results in increased expression of TYMS mRNA (PMID 18654764)
- [cobaltous chloride results in decreased abundance of Oxygen] which results in increased expression of UBE2I protein (PMID 38727079)
- [cadmium sulfate co-treated with cobaltous chloride co-treated with lead chloride] results in increased expression of UGDH mRNA (PMID 18654764)
- 2-(4-morpholinyl)-8-phenyl-4H-1-benzopyran-4-one inhibits the reaction [cobaltous chloride results in increased expression of VEGFA mRNA] (PMID 15040022)
- 2-(4-morpholinyl)-8-phenyl-4H-1-benzopyran-4-one inhibits the reaction [cobaltous chloride results in increased secretion of VEGFA protein] (PMID 16682453)
- 6-O-carboxypropyl-alpha-tocotrienol inhibits the reaction [cobaltous chloride results in increased expression of VEGFA mRNA] (PMID 24790010)
- 6-O-carboxypropyl-alpha-tocotrienol inhibits the reaction [cobaltous chloride results in increased secretion of VEGFA protein] (PMID 24790010)
- Acetylcysteine inhibits the reaction [cobaltous chloride results in increased expression of VEGFA mRNA] (PMID 11886167, 13679210, 16309584)
- Acetylcysteine inhibits the reaction [cobaltous chloride results in increased expression of VEGFA protein] (PMID 13679210, 16309584)
- Amino Acids inhibits the reaction [cobaltous chloride results in increased expression of VEGFA mRNA] (PMID 21036805)
- [cobaltous chloride co-treated with Glucose] results in increased expression of VEGFA mRNA (PMID 25192544)
- [cobaltous chloride co-treated with Glucose] results in increased expression of VEGFA protein (PMID 25192544)
- [cobaltous chloride results in increased chemical synthesis of Reactive Oxygen Species] which results in increased expression of VEGFA mRNA (PMID 13679210)
- cobaltous chloride results in increased expression of and results in increased secretion of VEGFA protein (PMID 25630799)
- Copper Sulfate inhibits the reaction [tetraethylenepentamine inhibits the reaction [cobaltous chloride results in increased expression of VEGFA mRNA]] (PMID 22619252)
- Copper Sulfate inhibits the reaction [tetraethylenepentamine inhibits the reaction [cobaltous chloride results in increased expression of VEGFA protein]] (PMID 22619252)
- cyanidin inhibits the reaction [cobaltous chloride results in increased expression of VEGFA mRNA] (PMID 26800359)
- Cycloheximide promotes the reaction [cobaltous chloride results in increased expression of VEGFA mRNA] (PMID 8537383)
- Cyclosporine inhibits the reaction [cobaltous chloride results in increased secretion of VEGFA protein] (PMID 16682453)
- epigallocatechin gallate inhibits the reaction [cobaltous chloride results in increased expression of VEGFA mRNA] (PMID 26800359)
- Flavanones inhibits the reaction [cobaltous chloride results in increased expression of VEGFA protein] (PMID 25446852)
- L-4F peptide inhibits the reaction [cobaltous chloride results in increased expression of VEGFA mRNA] (PMID 22537771)
- Luteolin inhibits the reaction [cobaltous chloride results in increased expression of VEGFA mRNA] (PMID 26800359)
- myricetin inhibits the reaction [cobaltous chloride results in increased expression of VEGFA mRNA] (PMID 26800359)
- phosphomannopentaose sulfate inhibits the reaction [cobaltous chloride results in increased expression of VEGFA mRNA] (PMID 22956610)
- phosphomannopentaose sulfate inhibits the reaction [cobaltous chloride results in increased expression of VEGFA protein] (PMID 22956610)
- plastochromanol 8 inhibits the reaction [cobaltous chloride results in increased secretion of VEGFA protein] (PMID 20452389)
- plerixafor inhibits the reaction [cobaltous chloride results in increased secretion of VEGFA protein] (PMID 25815440)
- prolinedithiocarbamate inhibits the reaction [cobaltous chloride results in increased secretion of VEGFA protein] (PMID 25815440)
- Quercetin inhibits the reaction [cobaltous chloride results in increased expression of VEGFA mRNA] (PMID 26800359)
- Resveratrol inhibits the reaction [cobaltous chloride results in increased secretion of VEGFA protein] (PMID 25815440, 26174951)
- sauchinone inhibits the reaction [cobaltous chloride results in increased expression of VEGFA mRNA] (PMID 27871897)
- scutellarin inhibits the reaction [[cobaltous chloride co-treated with Glucose] results in increased expression of VEGFA mRNA] (PMID 25192544)
- scutellarin inhibits the reaction [[cobaltous chloride co-treated with Glucose] results in increased expression of VEGFA protein] (PMID 25192544)
- tetraethylenepentamine inhibits the reaction [cobaltous chloride results in increased expression of VEGFA mRNA] (PMID 22619252, 25100165)
- tetraethylenepentamine inhibits the reaction [cobaltous chloride results in increased expression of VEGFA protein] (PMID 22619252, 26174737)
- Triamcinolone Acetonide inhibits the reaction [cobaltous chloride results in increased expression of VEGFA mRNA] (PMID 16249516)
- Triamcinolone Acetonide inhibits the reaction [cobaltous chloride results in increased secretion of VEGFA protein] (PMID 16249516)
- U 0126 inhibits the reaction [cobaltous chloride results in increased secretion of VEGFA protein] (PMID 20452389)
- Wortmannin inhibits the reaction [cobaltous chloride results in increased expression of VEGFA mRNA] (PMID 13679210)
- Wortmannin inhibits the reaction [cobaltous chloride results in increased expression of VEGFA protein] (PMID 13679210)
- YES1 mutant form inhibits the reaction [cobaltous chloride results in increased expression of VEGFA mRNA] (PMID 24790010)
- YES1 mutant form inhibits the reaction [cobaltous chloride results in increased secretion of VEGFA protein] (PMID 24790010)
- zinc chloride inhibits the reaction [cobaltous chloride results in increased expression of VEGFA mRNA] (PMID 19714248)
- cobaltous chloride inhibits the reaction [Cyclosporine results in increased expression of VIM protein] (PMID 22343435)
- dorsomorphin promotes the reaction [cobaltous chloride results in increased expression of VIM protein] (PMID 35248696)
- tetraethylenepentamine inhibits the reaction [cobaltous chloride results in increased expression of VIM mRNA] (PMID 26174737)
- tetraethylenepentamine inhibits the reaction [cobaltous chloride results in increased expression of VIM protein] (PMID 26174737)
- zinc chloride inhibits the reaction [cobaltous chloride results in decreased expression of WDR4 mRNA] (PMID 22202117)
- [cadmium sulfate co-treated with cobaltous chloride co-treated with lead chloride] results in decreased expression of WNT4 mRNA (PMID 18654764)
- zinc chloride inhibits the reaction [cobaltous chloride results in increased expression of WSB1 mRNA] (PMID 22202117)
- [cobaltous chloride co-treated with Deferoxamine] results in increased expression of WT1 mRNA (PMID 12738801)
- zinc chloride inhibits the reaction [cobaltous chloride results in increased expression of YEATS2 mRNA] (PMID 22202117)
- 6-O-carboxypropyl-alpha-tocotrienol inhibits the reaction [cobaltous chloride results in increased phosphorylation of YES1 protein] (PMID 24790010)
- [cadmium sulfate co-treated with cobaltous chloride co-treated with lead chloride] affects the expression of YY1 mRNA (PMID 18654764)
- zinc chloride inhibits the reaction [cobaltous chloride results in increased expression of ZNF292 mRNA] (PMID 22202117)

Effects on cell and tissue processes:
- cobaltous chloride results in increased activation of protein kinase B activity, in Retinal Pigment Epithelium, Cell Line (PMID 24386346)
- cobaltous chloride deficiency results in increased angiogenesis, in Umbilicus, Fetal Blood, Cells, Cultured (PMID 22652775)
- cobaltous chloride results in decreased angiogenesis, in Human Umbilical Vein Endothelial Cells (PMID 24840734)
- Edaravone inhibits the reaction [cobaltous chloride results in decreased angiogenesis], in Human Umbilical Vein Endothelial Cells (PMID 24840734)
- cobaltous chloride inhibits the reaction [Cyclosporine results in increased apoptotic process], in Kidney, Cell Line, Tumor (PMID 22343435)
- cobaltous chloride inhibits the reaction [Gentamicins results in increased apoptotic process], in Kidney Tubules, Proximal, Cell Line (PMID 23145036)
- cobaltous chloride results in increased apoptotic process, in Plasma Cells, Cell Line, Tumor (PMID 22941251)
- cobaltous chloride results in increased apoptotic process, in Skin, Cell Line, Tumor (PMID 24412703)
- cobaltous chloride results in increased apoptotic process, in Epithelium, Cell Line, Tumor (PMID 24790010)
- POMC protein modified form promotes the reaction [cobaltous chloride results in increased apoptotic process], in Skin, Cell Line, Tumor (PMID 24412703)
- cobaltous chloride inhibits the reaction [CXCL12 protein results in increased cell chemotaxis], in Jurkat Cells (PMID 26314263)
- Acetylcysteine inhibits the reaction [cobaltous chloride promotes the reaction [nickel chloride results in increased cell death]], in Lung, Cell Line (PMID 22172632)
- Acetylcysteine inhibits the reaction [cobaltous chloride results in increased cell death], in Lung, Cell Line (PMID 22172632)
- Acetylcysteine inhibits the reaction [nickel chloride promotes the reaction [cobaltous chloride results in increased cell death]], in Lung, Cell Line (PMID 22172632)
- cobaltous chloride promotes the reaction [nickel chloride results in increased cell death], in Lung, Cell Line (PMID 22172632)
- cobaltous chloride results in increased cell death, in Lung, Cell Line (PMID 22172632)
- nickel chloride promotes the reaction [cobaltous chloride results in increased cell death], in Lung, Cell Line (PMID 22172632)
- cobaltous chloride deficiency results in increased cell migration, in Umbilicus, Fetal Blood, Cells, Cultured (PMID 22652775)
- cobaltous chloride results in increased cell migration, in MCF-7 Cells (PMID 26174737)
- tetraethylenepentamine inhibits the reaction [cobaltous chloride results in increased cell migration], in MCF-7 Cells (PMID 26174737)
- [cobaltous chloride co-treated with Chromium Alloys] results in decreased cell population proliferation, in U937 Cells (PMID 25281833)
- cobaltous chloride deficiency results in increased cell population proliferation, in Umbilicus, Fetal Blood, Cells, Cultured (PMID 22652775)
- cobaltous chloride results in decreased cell population proliferation, in Plasma Cells, Cell Line, Tumor (PMID 22941251)
- cobaltous chloride results in decreased cell population proliferation, in Trophoblasts, Cell Line (PMID 24840734)
- cobaltous chloride results in decreased cell population proliferation, in Epithelium, Cell Line, Tumor (PMID 24790010)
- cobaltous chloride results in increased cell population proliferation, in U937 Cells (PMID 25281833)
- cobaltous chloride results in increased cell population proliferation, in Pulmonary Artery, Muscle, Smooth, Cells, Cultured (PMID 24337227)
- Epoprostenol inhibits the reaction [cobaltous chloride results in increased cell population proliferation], in Pulmonary Artery, Muscle, Smooth, Cells, Cultured (PMID 24337227)
- sodium bisulfide inhibits the reaction [cobaltous chloride results in increased cell population proliferation], in Pulmonary Artery, Muscle, Smooth, Cells, Cultured (PMID 24337227)
- cobaltous chloride inhibits the reaction [Valproic Acid inhibits the reaction [[Colforsin affects cellular glucose homeostasis] which results in increased abundance of Glucose]], in Placenta, Cell Line, Tumor (PMID 38296531)
- cobaltous chloride inhibits the reaction [Valproic Acid inhibits the reaction [[[Colforsin affects cellular glucose homeostasis] which results in increased glucose import] which results in increased import of Glucose]], in Placenta, Cell Line, Tumor (PMID 38296531)
- [cobaltous chloride results in decreased abundance of Oxygen] inhibits the reaction [[erastin affects cellular iron ion homeostasis] which results in increased abundance of Iron], in Cervix Uteri, Cell Line, Tumor (PMID 38727079)
- [cobaltous chloride results in decreased abundance of Oxygen] inhibits the reaction [[erastin affects cellular iron ion homeostasis] which results in increased abundance of Iron], in HeLa Cells (PMID 38727079)
- ferrostatin-1 affects the reaction [KDM4A protein affects the reaction [[cobaltous chloride results in decreased abundance of Oxygen] inhibits the reaction [[erastin affects cellular iron ion homeostasis] which results in increased abundance of Iron]]], in Cervix Uteri, Cell Line, Tumor (PMID 38727079)
- ferrostatin-1 affects the reaction [KDM4A protein affects the reaction [[cobaltous chloride results in decreased abundance of Oxygen] inhibits the reaction [[erastin affects cellular iron ion homeostasis] which results in increased abundance of Iron]]], in HeLa Cells (PMID 38727079)
- ferrostatin-1 promotes the reaction [[cobaltous chloride results in decreased abundance of Oxygen] inhibits the reaction [[erastin affects cellular iron ion homeostasis] which results in increased abundance of Iron]], in Cervix Uteri, Cell Line, Tumor (PMID 38727079)
- ferrostatin-1 promotes the reaction [[cobaltous chloride results in decreased abundance of Oxygen] inhibits the reaction [[erastin affects cellular iron ion homeostasis] which results in increased abundance of Iron]], in HeLa Cells (PMID 38727079)
- KDM4A protein affects the reaction [[cobaltous chloride results in decreased abundance of Oxygen] inhibits the reaction [[erastin affects cellular iron ion homeostasis] which results in increased abundance of Iron]], in Cervix Uteri, Cell Line, Tumor (PMID 38727079)
- KDM4A protein affects the reaction [[cobaltous chloride results in decreased abundance of Oxygen] inhibits the reaction [[erastin affects cellular iron ion homeostasis] which results in increased abundance of Iron]], in HeLa Cells (PMID 38727079)
- [cobaltous chloride co-treated with Valproic Acid co-treated with Colforsin] results in decreased cellular metabolic process, in Placenta, Cell Line, Tumor (PMID 38296531)
- [cobaltous chloride results in decreased abundance of Oxygen] inhibits the reaction [erastin results in decreased cellular metabolic process], in Cervix Uteri, Cell Line, Tumor (PMID 38727079)
- [cobaltous chloride results in decreased abundance of Oxygen] inhibits the reaction [erastin results in decreased cellular metabolic process], in HeLa Cells (PMID 38727079)
- ferrostatin-1 affects the reaction [KDM4A protein affects the reaction [[cobaltous chloride results in decreased abundance of Oxygen] inhibits the reaction [erastin results in decreased cellular metabolic process]]], in Cervix Uteri, Cell Line, Tumor (PMID 38727079)
- ferrostatin-1 affects the reaction [KDM4A protein affects the reaction [[cobaltous chloride results in decreased abundance of Oxygen] inhibits the reaction [erastin results in decreased cellular metabolic process]]], in HeLa Cells (PMID 38727079)
- ferrostatin-1 promotes the reaction [[cobaltous chloride results in decreased abundance of Oxygen] inhibits the reaction [erastin results in decreased cellular metabolic process]], in Cervix Uteri, Cell Line, Tumor (PMID 38727079)
- ferrostatin-1 promotes the reaction [[cobaltous chloride results in decreased abundance of Oxygen] inhibits the reaction [erastin results in decreased cellular metabolic process]], in HeLa Cells (PMID 38727079)
- KDM4A protein affects the reaction [[cobaltous chloride results in decreased abundance of Oxygen] inhibits the reaction [erastin results in decreased cellular metabolic process]], in Cervix Uteri, Cell Line, Tumor (PMID 38727079)
- KDM4A protein affects the reaction [[cobaltous chloride results in decreased abundance of Oxygen] inhibits the reaction [erastin results in decreased cellular metabolic process]], in HeLa Cells (PMID 38727079)
- cobaltous chloride affects cellular response to X-ray, in HeLa Cells (PMID 25805230)
- [cobaltous chloride affects cellular response to X-ray] which results in decreased positive regulation of cell death, in HeLa Cells (PMID 25805230)
- EPAS1 protein promotes the reaction [cobaltous chloride affects cellular response to X-ray], in HeLa Cells (PMID 25805230)
- EPAS1 protein promotes the reaction [[cobaltous chloride affects cellular response to X-ray] which results in decreased positive regulation of cell death], in HeLa Cells (PMID 25805230)
- HIF1A protein promotes the reaction [cobaltous chloride affects cellular response to X-ray], in HeLa Cells (PMID 25805230)
- HIF1A protein promotes the reaction [[cobaltous chloride affects cellular response to X-ray] which results in decreased positive regulation of cell death], in HeLa Cells (PMID 25805230)
- cobaltous chloride results in increased epithelial to mesenchymal transition, in MCF-7 Cells (PMID 26174737)
- SLC31A1 mutant form inhibits the reaction [cobaltous chloride results in increased epithelial to mesenchymal transition], in MCF-7 Cells (PMID 26174737)
- tetraethylenepentamine inhibits the reaction [cobaltous chloride results in increased epithelial to mesenchymal transition], in MCF-7 Cells (PMID 26174737)
- cobaltous chloride inhibits the reaction [Valproic Acid inhibits the reaction [[Colforsin results in increased glucose import] which results in increased abundance of Glucose]], in Placenta, Cell Line, Tumor (PMID 38296531)
- cobaltous chloride affects glutathione metabolic process, in Skin, Keratinocytes, Cell Line (PMID 21779360)
- cobaltous chloride affects glutathione metabolic process, in Hep G2 Cells (PMID 23326189)
- [cobaltous chloride affects glutathione metabolic process] which results in decreased abundance of Glutathione, in Skin, Keratinocytes, Cell Line (PMID 21779360)
- [cobaltous chloride affects glutathione metabolic process] which results in decreased abundance of Glutathione, in Hep G2 Cells (PMID 23326189)
- [cobaltous chloride results in decreased abundance of Oxygen] inhibits the reaction [[erastin affects glutathione metabolic process] which results in decreased abundance of Glutathione], in HeLa Cells (PMID 38727079)
- [cobaltous chloride results in decreased abundance of Oxygen] inhibits the reaction [[erastin affects glutathione metabolic process] which results in decreased abundance of Glutathione], in Cervix Uteri, Cell Line, Tumor (PMID 38727079)
- ferrostatin-1 affects the reaction [KDM4A protein affects the reaction [[cobaltous chloride results in decreased abundance of Oxygen] inhibits the reaction [[erastin affects glutathione metabolic process] which results in decreased abundance of Glutathione]]], in HeLa Cells (PMID 38727079)
- ferrostatin-1 affects the reaction [KDM4A protein affects the reaction [[cobaltous chloride results in decreased abundance of Oxygen] inhibits the reaction [[erastin affects glutathione metabolic process] which results in decreased abundance of Glutathione]]], in Cervix Uteri, Cell Line, Tumor (PMID 38727079)
- ferrostatin-1 promotes the reaction [[cobaltous chloride results in decreased abundance of Oxygen] inhibits the reaction [[erastin affects glutathione metabolic process] which results in decreased abundance of Glutathione]], in HeLa Cells (PMID 38727079)
- ferrostatin-1 promotes the reaction [[cobaltous chloride results in decreased abundance of Oxygen] inhibits the reaction [[erastin affects glutathione metabolic process] which results in decreased abundance of Glutathione]], in Cervix Uteri, Cell Line, Tumor (PMID 38727079)
- KDM4A protein affects the reaction [[cobaltous chloride results in decreased abundance of Oxygen] inhibits the reaction [[erastin affects glutathione metabolic process] which results in decreased abundance of Glutathione]], in Cervix Uteri, Cell Line, Tumor (PMID 38727079)
- KDM4A protein affects the reaction [[cobaltous chloride results in decreased abundance of Oxygen] inhibits the reaction [[erastin affects glutathione metabolic process] which results in decreased abundance of Glutathione]], in HeLa Cells (PMID 38727079)
- sodium bisulfide inhibits the reaction [cobaltous chloride affects glutathione metabolic process], in Skin, Keratinocytes, Cell Line (PMID 21779360)
- sodium bisulfide inhibits the reaction [[cobaltous chloride affects glutathione metabolic process] which results in decreased abundance of Glutathione], in Skin, Keratinocytes, Cell Line (PMID 21779360)
- [cobaltous chloride results in decreased abundance of Oxygen] which results in decreased H3K9me3 modified histone binding, in Cervix Uteri, Cell Line, Tumor (PMID 38727079)
- [cobaltous chloride results in decreased abundance of Oxygen] which results in decreased H3K9me3 modified histone binding, in HeLa Cells (PMID 38727079)
- [[cobaltous chloride results in decreased abundance of Oxygen] which results in decreased H3K9me3 modified histone binding] which binds to SLC7A11 promoter, in Cervix Uteri, Cell Line, Tumor (PMID 38727079)
- [[cobaltous chloride results in decreased abundance of Oxygen] which results in decreased H3K9me3 modified histone binding] which binds to SLC7A11 promoter, in HeLa Cells (PMID 38727079)
- KDM4A protein affects the reaction [[[cobaltous chloride results in decreased abundance of Oxygen] which results in decreased H3K9me3 modified histone binding] which binds to SLC7A11 promoter], in Cervix Uteri, Cell Line, Tumor (PMID 38727079)
- KDM4A protein affects the reaction [[[cobaltous chloride results in decreased abundance of Oxygen] which results in decreased H3K9me3 modified histone binding] which binds to SLC7A11 promoter], in HeLa Cells (PMID 38727079)
- [cobaltous chloride results in decreased abundance of Oxygen] which results in decreased histone H3-K9 trimethylation, in Cervix Uteri, Cell Line, Tumor (PMID 38727079)
- [cobaltous chloride results in decreased abundance of Oxygen] which results in decreased histone H3-K9 trimethylation, in HeLa Cells (PMID 38727079)
- KDM4A protein affects the reaction [[cobaltous chloride results in decreased abundance of Oxygen] which results in decreased histone H3-K9 trimethylation], in Cervix Uteri, Cell Line, Tumor (PMID 38727079)
- KDM4A protein affects the reaction [[cobaltous chloride results in decreased abundance of Oxygen] which results in decreased histone H3-K9 trimethylation], in HeLa Cells (PMID 38727079)
- cobaltous chloride inhibits the reaction [Cholecalciferol results in decreased hydrogen peroxide biosynthetic process], in Hep G2 Cells (PMID 24451003)
- cobaltous chloride inhibits the reaction [TXNIP protein results in decreased hydrogen peroxide biosynthetic process], in Hepatocytes, Cell Line, Tumor (PMID 24451003)
- cobaltous chloride results in increased hydrogen peroxide biosynthetic process, in Hep G2 Cells (PMID 24451003)
- [cobaltous chloride co-treated with Glucose] results in increased lipid oxidation, in Retina, Endothelial Cells, Cells, Cultured (PMID 25192544)
- [[cobaltous chloride co-treated with Glucose] results in increased lipid oxidation] which results in increased abundance of Malondialdehyde, in Retina, Endothelial Cells, Cells, Cultured (PMID 25192544)
- [cobaltous chloride results in decreased abundance of Oxygen] inhibits the reaction [[erastin results in increased lipid oxidation] which results in increased abundance of Malondialdehyde], in HeLa Cells (PMID 38727079)
- [cobaltous chloride results in increased abundance of Oxygen] inhibits the reaction [[erastin results in increased lipid oxidation] which results in increased abundance of Malondialdehyde], in Cervix Uteri, Cell Line, Tumor (PMID 38727079)
- cobaltous chloride results in increased lipid oxidation, in Hep G2 Cells (PMID 23326189)
- [cobaltous chloride results in increased lipid oxidation] which results in increased abundance of Malondialdehyde, in Hep G2 Cells (PMID 23326189)
- diphenyleneiodonium inhibits the reaction [[cobaltous chloride co-treated with Glucose] results in increased lipid oxidation], in Retina, Endothelial Cells, Cells, Cultured (PMID 25192544)
- diphenyleneiodonium inhibits the reaction [[[cobaltous chloride co-treated with Glucose] results in increased lipid oxidation] which results in increased abundance of Malondialdehyde], in Retina, Endothelial Cells, Cells, Cultured (PMID 25192544)
- ferrostatin-1 affects the reaction [KDM4A protein affects the reaction [[cobaltous chloride results in decreased abundance of Oxygen] inhibits the reaction [[erastin results in increased lipid oxidation] which results in increased abundance of Malondialdehyde]]], in HeLa Cells (PMID 38727079)
- ferrostatin-1 affects the reaction [KDM4A protein affects the reaction [[cobaltous chloride results in decreased abundance of Oxygen] inhibits the reaction [[erastin results in increased lipid oxidation] which results in increased abundance of Malondialdehyde]]], in Cervix Uteri, Cell Line, Tumor (PMID 38727079)
- ferrostatin-1 promotes the reaction [[cobaltous chloride results in decreased abundance of Oxygen] inhibits the reaction [[erastin results in increased lipid oxidation] which results in increased abundance of Malondialdehyde]], in HeLa Cells (PMID 38727079)
